Equation: N(omega)-(ADP-D-ribosyl)-L-arginyl-[protein] + H2O = ADP-D-ribose + L-arginyl-[protein]
Left side:
- N(omega)-(ADP-D-ribosyl)-L-arginyl-[protein]: GENERIC:15087; reactive part N(omega)-(ADP-D-ribosyl)-L-arginine residue (CHEBI:142554)
- H2O [water]: CHEBI:15377; formula H2O, charge 0; SMILES O
Right side:
- ADP-D-ribose [ADP-D-ribose(2−)]: CHEBI:57967; formula C15H21N5O14P2, charge -2; SMILES Nc1ncnc2c1ncn2[C@@H]1O[C@H](COP(=O)([O-])OP(=O)([O-])OC[C@H]2OC(O)[C@H](O)[C@@H]2O)[C@@H](O)[C@H]1O
- L-arginyl-[protein]: GENERIC:10532; reactive part L-arginine residue (CHEBI:29965)
Reaction SMILES (left to right): *N[C@@H](CCCNC(=[NH2+])NC1O[C@H](COP(=O)([O-])OP(=O)([O-])OC[C@H]2O[C@@H](N3C=NC4=C3N=CN=C4N)[C@H](O)[C@@H]2O)[C@@H](O)[C@H]1O)C(*)=O.[H]O[H]>>NC1=C2/N=C\N([C@@H]3O[C@H](COP(=O)([O-])OP(=O)([O-])OC[C@H]4OC(O)[C@H](O)[C@@H]4O)[C@@H](O)[C@H]3O)C2=NC=N1.*N[C@@H](CCCNC(N)=[NH2+])C(*)=O
Status: approved, chemically balanced.
General form of 1 reaction(s):
- N(omega)-alpha-(ADP-D-ribosyl)-L-arginyl-[dinitrogen reductase] + H2O = L-arginyl-[dinitrogen reductase] + ADP-D-ribose (RHEA:14493)

Enzymes curated in Swiss-Prot (10 proteins, 9 organisms):
- Drosophila melanogaster (Fruit fly): CG2909 (Q9W2W5; experimental; PMID:38503748); CG3568 (Q9W4J9; experimental; PMID:38503748)
- Homo sapiens (Human): ADPRH (P54922; physiological direction left-to-right; experimental; PMID:30472116)
- Bos taurus (Bovine): ADPRH (Q32KR8; by similarity)
- Dictyostelium discoideum (Social amoeba): adprh (Q54H71; by similarity)
- Mus musculus (Mouse): Adprh (P54923; by similarity)
- Pseudomonas putida (strain DSM 28064 / B6-2): tri1 (A0A168WVR6; by similarity)
- Pseudomonas putida (strain GB-1): tri1 (B0KTG8; curator inference; PMID:30343895)
- Rattus norvegicus (Rat): Adprh (Q02589; by similarity)
- Serratia proteamaculans (strain 568): tri1 (A8GG79; curator inference; PMID:30343895)

Literature: PMID:2994036, PMID:8678289, PMID:1375222, PMID:10358013, PMID:8349667

Enzyme classification: EC 3.2.2.19, [protein ADP-ribosylarginine] hydrolase
Gene Ontology function: GO:0003875 ADP-ribosylarginine-[protein] hydrolase activity
Cross-references: MetaCyc ADP-RIBOSYLARGININE-HYDROLASE-RXN; KEGG R07626
Rhea entry RHEA:14885.
